IMT3 (SGD:S000006663)
GO-CAM causal activity model. Organism: Saccharomyces cerevisiae S288C.

Annotated activities:
- IMT3 has eukaryotic initiation factor eIF2 binding [direct assay: PMID 14698289]
- IMT3 acts in translational initiation [curator inference: PMID 9023104]
- IMT3 has triplet codon-amino acid adaptor activity [match to sequence model: PMID 9023104]
Other statements:
- IMT3 (located in cytosol) [curator inference: PMID 9023104]
- IMT3 (part of eukaryotic 43S preinitiation complex) [direct assay: PMID 12008673]
- IMT3 (part of eukaryotic 48S preinitiation complex) [direct assay: PMID 17242201]